EC 2.6.1.7: kynurenine--oxoglutarate transaminase

Reaction catalysed:
- L-kynurenine + 2-oxoglutarate = kynurenate + L-glutamate + H2O
Other names: kynurenine aminotransferase; kynurenine--oxoglutarate aminotransferase
Comments:
- Also acts on 3-hydroxykynurenine.
- The product 4-(2-aminophenyl)-2,4-dioxobutanoate is converted into kynurenate by a spontaneous reaction.
Class: Transferases (EC 2.-.-.-) > Transferring nitrogenous groups (EC 2.6.-.-) > Transaminases (EC 2.6.1.-)
Rhea reactions: L-kynurenine + 2-oxoglutarate = kynurenate + L-glutamate + H2O (RHEA:65560); 3-hydroxy-L-kynurenine + 2-oxoglutarate = xanthurenate + L-glutamate + H2O (RHEA:65884)
Cofactors recorded on its proteins: pyridoxal 5'-phosphate (28)
Pathways recorded on its proteins:
- Amino-acid degradation; L-kynurenine degradation; kynurenate from L-kynurenine (12)
- Amino-acid degradation; L-lysine degradation via saccharopine pathway; glutaryl-CoA from L-lysine (4)
- Amino-acid biosynthesis; L-methionine biosynthesis via salvage pathway; L-methionine from S-methyl-5-thio-alpha-D-ribose 1-phosphate (1)

Swiss-Prot proteins (28 in 15 organisms):
- Aedes aegypti (Yellowfever mosquito) (Culex aegypti): KAT (Q17CS8)
- Bos taurus (Bovine): AADAT (Q5E9N4), KYAT3 (Q0P5G4)
- Danio rerio (Zebrafish) (Brachydanio rerio): got2a (Q7SYK7), kyat3 (Q7T3E5)
- Dictyostelium discoideum (Social amoeba): aatA (Q55F21), ccbl (Q54KM6)
- Equus caballus (Horse): GOT2 (P08907)
- Gallus gallus (Chicken): GOT2 (P00508)
- Homo sapiens (Human): AADAT (Q8N5Z0), GOT2 (P00505), KYAT1 (Q16773), KYAT3 (Q6YP21)
- Macaca fascicularis (Crab-eating macaque) (Cynomolgus monkey): GOT2 (Q4R559)
- Mus musculus (Mouse): Aadat (Q9WVM8), Got2 (P05202), Kyat1 (Q8BTY1), Kyat3 (Q71RI9)
- Oryctolagus cuniculus (Rabbit): GOT2 (P12345)
- Pongo abelii (Sumatran orangutan) (Pongo pygmaeus abelii): GOT2 (Q5REB0)
- Rattus norvegicus (Rat): Aadat (Q64602), Got2 (P00507), Kyat1 (Q08415), Kyat3 (Q58FK9)
- Saccharomyces cerevisiae (strain ATCC 204508 / S288c) (Baker's yeast): ARO9 (P38840), BNA3 (P47039)
- Sus scrofa (Pig): GOT2 (P00506)
- Xenopus tropicalis (Western clawed frog) (Silurana tropicalis): got2 (Q28F67)
